Organism: Homo sapiens
Source: HumanCyc 17.1

Steps (part 1 of 2):
1. (R)-noradrenaline + S-adenosyl-L-methionine => H+ + (R)-adrenaline + S-adenosyl-L-homocysteine (EC 2.1.1.28)
   enzyme: noradrenaline N-methyltransferase, encoded by PNMT; inhibited by Mg2+, Fe2+, Cu2+; evidence: experimental, PMID 13863458, 11900856. Note: Phenethanolamine methyltransferase (PNMT) is the final enzyme in the synthesis of (R)-adrenaline (epinephrine) in small groups of brain stem neurons, and in the adrenal medulla. The enzyme was first purified from Macaca mulatta adrenal gland tissue. The cDNA has been isolated and sequenced, and the HS06868 gene was assigned to chromosome17 [PMID 3372503, 1303174]. The gene has been cloned and sequenced [PMID 2835776]. The enzyme has been purified and crystallized, and the crystal structure determined [PMID 11807261]. When expressed in transgenic mice, the protein was detected in nuclei of adrenal medullary cells and cells of the inner nuclear cell layer of the retina, prominent sites of adrenaline synthesis [PMID 2835776]. Purified enzyme was shown to also possess a beta-carboline 2N-methyltransferase activity that converts beta-carbolines, such as norharman and harman, into 2N-methylated beta-carbolinium cations, which are structural and functional analogs of the Parkinsonian-inducing toxin 1-methyl-4-phenylpyridinium cation (MPP+) [PMID 11900856]. The HS06868 gene has been associated with multiple sclerosis [PMID 11958827].
2. H2O + (R)-adrenaline + oxygen => 3,4-dihydroxyphenylglycolaldehyde + methylamine + hydrogen peroxide (EC 1.4.3.4)
   enzyme: adrenaline deaminase, encoded by RNLS; evidence: experimental, PMID 15841207. Note: Renalase is a novel FAD-dependent amine oxidase expressed in the kidney and secreted into the circulation [PMID 15841207]. Renalase has 13.2% amino acid identity with amine oxidase A [PMID 16054084]. It metabolizes catecholamines in vitro, dopamine most efficiently, followed by epinephrine and norepinephrine. In humans, renalase gene expression is also found in the heart, skeletal muscle, and the small intestine. Renalase modulates cardiac function and systemic blood pressure. In patients with end-stage renal disease, the plasma concentration of renalase is markedly reduced. The crystal structure of renalase has been resolved to 2.5 Å and revealed no clear binding site for either NADH or NADPH [PMID 21699903].
3. (R)-noradrenaline + H2O + oxygen => 3,4-dihydroxyphenylglycolaldehyde + ammonia + H+ + hydrogen peroxide (EC 1.4.3.4)
   enzyme: amine oxidase, encoded by MAOA; evidence: experimental, PMID 11812236. Note: Eukaryotic mitochondrial monoamine oxidase (MAO) catalyze the oxidative deamination of primary and secondary aromatic amines to imines, with concomitant reduction of oxygen to hydrogen peroxide [PMID 15111100]. It is an outer membrane mitochondrial enzyme comprising of two isoforms, amine oxidase A and monoamine oxidase B, encoded by two different genes located on the X chromosome locus p11.2-11.4 [PMID 2744764]. The two genes comprise of 15 exons with similar exon-intron organization and share about 70% sequence identity at the amino acid level [PMID 2023912][PMID 3387449][PMID 4291912]. Dopamine, tyramine, and tryptamine are common substrates. MAO is a flavo-protein with FAD as a cofactor [PMID 7626622]. While monoamine oxidase A (MAO A) catalyzes the oxidative deamination of biogenic and xenobiotic amines, it preferentially oxidizes biogenic amines such as (R)-noradrenaline, (R)-adrenaline and serotonin. It is irreversibly inactivated by clorgyline an acetylenic inhibitor [PMID 2023912]. Besides the CNS, the enzyme is expressed in heart, liver, stomach, duodenum, blood vessels and kidney. The recombinant enzyme from human liver has been expressed at high level and purified from Komagataella pastoris. The apparent molecular mass was determined by electrospray mass spectrometry [PMID 11812236]. It has also been expressed in Saccharomyces cerevisiae [PMID 2125217]. The crystal structure of the human enzyme was determined and found to be unique in its crystallization and hydrodynamic behavior in solution as a monomer [PMID 16129825]. The cofactor (prosthetic group) FAD is covalently attached [PMID 2125217], reviewed in [PMID 14697876]. Gastrointestinal MAO A metabolizes dietary amines like tyramine present in cheese and wine and prevents from entering the body. The use of some types of anti-depressants which inhibit MAO A give rise to the "cheese reaction", whereby unmetabolized tyramine enters the circulation and induces a significant release of noradrenaline from peripheral adrenergic neurons causing massive hypertension [PMID 16402116]. MAO A promoter-region polymorphism confers a higher risk for ADHD [PMID 12140786]. A point mutation in the eighth exon of the MAOA structural gene, changes a glutamine to a termination codon resulting in complete MAOA deficiency characterized by borderline mental retardation and abnormal behavior, called Brunner syndrome [PMID 8211186].
4. 3,4-dihydroxyphenylglycolaldehyde + H+ + NADH => 3,4-dihydroxyphenylglycol + NAD+ (EC 1.1.1.1)
   enzyme: alcohol dehydrogenase, encoded by ADH6
   enzyme: 3,4-dihydroxyphenylglycolaldehyde reductase, encoded by ADH4; evidence: experimental, PMID 3466164. Note: Experiments suggested that human alcohol dehydrogenase 4 functions in the reduction of 3,4-dihydroxyphenylglycolaldehyde during the metabolismn of noradrenaline [PMID 3466164]. Multiple forms and gene loci for human alcohol dehydrogenase (ADH) have been identified and characterized [PMID 11398342, 7957198]. The family of alcohol dehydrogenases consists of up to 20 distinct isoenzymes. Members of this family metabolize a wide variety of substrates including ethanol, retinol, other aliphatic alcohols, hydroxysteroids, and lipid peroxidation products [PMID 8239669]. Alcohol dehydrogenase 2 (alcohol:NAD+ oxidoreductase) exhibits high activity for ethanol oxidation and plays a major role in oxidative ethanol degradation [PMID 8248232]. Four major classes of ADHs have been identified in humans and differentiated on the basis of physical properties, structure, and tissue distribution [PMID 3066190, 12818203]. Class I ADHs are widespread but show significant activity variability across different tissues. Conversely, class II ADHs have limited tissue distribution whilst class III ADHs are abundant but show little variability of activity [PMID 8032161]. Under normal physiological conditions, class I alcohol dehydrogenases (alcohol dehydrogenase 2) mediate the majority of hepatic ethanol oxidation [PMID 8248232]. The distribution of isoenzymes varies by tissue such that the relative activities of the different ADH classes vary from tissue to tissue [PMID 8239669, 1616124, 12870777]. For example, in pancreas class III isoenzyme exhibited the highest activity of all ADH isoenzymes tested and it was about 7 times higher than the activity of class I but the activities of II and IV were low [PMID 12870777]. Furthermore, the relative activity of ADHs within a given tissue may vary by gender [PMID 12870777]. For example, ADH isoenzyme activities have been measured in the livers of male and female patients and total ADH and class I and II activities were found to be significantly higher in males than in females [PMID 12696080]. Alcohol dehydrogenases function as dimers which arise from association of eight distinct subunits (alpha, beta 1, beta 2, beta 3, gamma 1, gamma 2, pi and chi) into active dimeric molecules. Subunits hybridize within but not between classes [PMID 3569190]. There are three types of subunit in class I - alpha, beta and gamma [PMID 2347582]. All known isoenzymes (homodimeric and heterodimeric) have been isolated and purified to homogeneity [PMID 3569190]. Kinetic studies of the isoenzymes demonstrate marked differences in substrate and inhibitor specificities and catalytic activities [PMID 3619918, 8239669]. For example, the Km values for NAD+ and ethanol vary up to 1,000-fold across isoenzymes. Polymorphic variants, including a common functional variant of class I ADHs have also been identified [PMID 3066190, 2679216]. Variants show distinct kinetic properties [PMID 2398055]. A common variant results from a single nucleotide polymorphism [PMID 2547609]. The presence of variants may influence the risk and severity of alcoholism [PMID 12351924].
   enzyme: alcohol dehydrogenase β subunit, encoded by ADH1B. Note: Seven distinct loci encode subunits of the enzyme alcohol dehydrogenase. An ADH gene cluster is located on chromosome 4 [PMID 11398342]. Human class I alcohol dehydrogenases play a key role in hepatic oxidative ethanol degradation. Three human genes encode class I ADH subunits, ADH1 (alpha subunit), ADH2 (beta subunit), and ADH3 (gamma subunit) [PMID 2347582]. The three class I ADH genes exhibit a high degree of sequence homology and molecular cloning has enabled identification of ADH variants at the DNA sequence level [PMID 3066190]. Humans are polymorphic at two ADH loci: ADH2 and ADH3 [PMID 3397059] [PMID 1575718]. Polymorphisms at these loci result in three ADH2 alleles (expressed as three distinct beta subunits) and two ADH3 alleles (expressed as two distinct tau subunits). Polymorphism in the alcohol dehydrogenase beta subunit gene modifies skin flushing reactions after exposure to ethanol [PMID 12806963]. ADH2 and ADH3 allele frequencies have been compared across patients with alcohol related cirrhosis and chronic pancreatitis and healthy controls. Polymorphism at these loci may, in part, explain variation in predisposition to alcohol related end-organ damage [PMID 1937384].
   follows step 2
5. 3,4-dihydroxyphenylglycol + S-adenosyl-L-methionine => H+ + 3-methoxy-4-hydroxyphenylglycol + S-adenosyl-L-homocysteine (EC 2.1.1.6)
   enzyme: Catechol O-methyltransferase, encoded by COMT; located in membrane. Note: The enzyme catalyzes the O-methylation and inactivation, of catecholamine neurotransmitters and catechol hormones. It also decreases the biological half-lives of neuroactive drugs, like L-DOPA, alpha-methyl DOPA and isoproterenol. Two alleles are responsible for a three to four-fold difference in enzymatic activity. Low enzyme activity alleles are associated with genetic susceptibility to alcoholism [MIM:103780]. The enzyme has soluble and membrane-bound isoforms. The soluble isoform is produced by alternative transcription initiation at a second promoter [PMID 8055944]. The subunit composition of human membrane-bound catechol O-methyltransferase has not been reported. The relative abundance of these two isoforms differs in different tissues. The highest activities are found in liver and kidney. It is also expressed in brain, placenta, lymphocytes and erthrocytes. The enzyme occurrs in animals, plants and microorganisms. The molecular mass was determined by SDS-PAGE using recombinant enzyme from a Hep G2 cDNA clone transiently expressed in human embryonic kidney 293 cells [PMID 1847521]. Recombinant enzyme has also been expressed in insect Sf9 cells using a baculovirus vector [PMID 7703232].
6. 3-methoxy-4-hydroxyphenylglycol + NAD+ <=> H+ + NADH + 3-methoxy-4-hydroxyphenylglycolaldehyde (EC 1.1.1.1)
   enzyme: 3-methoxy-4-hydroxyphenylglycol dehydrogenase, encoded by ADH1B; evidence: experimental, PMID 3161078. Note: In addition to the ββ subunit homodimer of human class I alcohol dehydrogenase, the α and γ subunit homodimers as well as heterodimers of these subunits catalyzed the oxidation of 3-methoxy-4-hydroxyphenylglycol [PMID 3161078]. Multiple forms and gene loci for human alcohol dehydrogenase (ADH) have been identified and characterized [PMID 11398342, 7957198]. The family of alcohol dehydrogenases consists of up to 20 distinct isoenzymes. Members of this family metabolize a wide variety of substrates including ethanol, retinol, other aliphatic alcohols, hydroxysteroids, and lipid peroxidation products [PMID 8239669]. Alcohol dehydrogenase 2 (alcohol:NAD+ oxidoreductase) exhibits high activity for ethanol oxidation and plays a major role in oxidative ethanol degradation [PMID 8248232]. Four major classes of ADHs have been identified in humans and differentiated on the basis of physical properties, structure, and tissue distribution [PMID 3066190, 12818203]. Class I ADHs are widespread but show significant activity variability across different tissues. Conversely, class II ADHs have limited tissue distribution whilst class III ADHs are abundant but show little variability of activity [PMID 8032161]. Under normal physiological conditions, class I alcohol dehydrogenases (alcohol dehydrogenase 2) mediate the majority of hepatic ethanol oxidation [PMID 8248232]. The distribution of isoenzymes varies by tissue such that the relative activities of the different ADH classes vary from tissue to tissue [PMID 8239669, 1616124, 12870777]. For example, in pancreas class III isoenzyme exhibited the highest activity of all ADH isoenzymes tested and it was about 7 times higher than the activity of class I but the activities of II and IV were low [PMID 12870777]. Furthermore, the relative activity of ADHs within a given tissue may vary by gender [PMID 12870777]. For example, ADH isoenzyme activities have been measured in the livers of male and female patients and total ADH and class I and II activities were found to be significantly higher in males than in females [PMID 12696080]. Alcohol dehydrogenases function as dimers which arise from association of eight distinct subunits (alpha, beta 1, beta 2, beta 3, gamma 1, gamma 2, pi and chi) into active dimeric molecules. Subunits hybridize within but not between classes [PMID 3569190]. There are three types of subunit in class I - alpha, beta and gamma [PMID 2347582]. All known isoenzymes (homodimeric and heterodimeric) have been isolated and purified to homogeneity [PMID 3569190]. Kinetic studies of the isoenzymes demonstrate marked differences in substrate and inhibitor specificities and catalytic activities [PMID 3619918, 8239669]. For example, the Km values for NAD+ and ethanol vary up to 1,000-fold across isoenzymes. Polymorphic variants, including a common functional variant of class I ADHs have also been identified [PMID 3066190, 2679216]. Variants show distinct kinetic properties [PMID 2398055]. A common variant results from a single nucleotide polymorphism [PMID 2547609]. The presence of variants may influence the risk and severity of alcoholism [PMID 12351924].
   enzyme: alcohol dehydrogenase, encoded by ADH6
7. (R)-adrenaline + S-adenosyl-L-methionine => metanephrine + H+ + S-adenosyl-L-homocysteine (EC 2.1.1.6)
   enzyme: Catechol O-methyltransferase, encoded by COMT; located in membrane. Note: The enzyme catalyzes the O-methylation and inactivation, of catecholamine neurotransmitters and catechol hormones. It also decreases the biological half-lives of neuroactive drugs, like L-DOPA, alpha-methyl DOPA and isoproterenol. Two alleles are responsible for a three to four-fold difference in enzymatic activity. Low enzyme activity alleles are associated with genetic susceptibility to alcoholism [MIM:103780]. The enzyme has soluble and membrane-bound isoforms. The soluble isoform is produced by alternative transcription initiation at a second promoter [PMID 8055944]. The subunit composition of human membrane-bound catechol O-methyltransferase has not been reported. The relative abundance of these two isoforms differs in different tissues. The highest activities are found in liver and kidney. It is also expressed in brain, placenta, lymphocytes and erthrocytes. The enzyme occurrs in animals, plants and microorganisms. The molecular mass was determined by SDS-PAGE using recombinant enzyme from a Hep G2 cDNA clone transiently expressed in human embryonic kidney 293 cells [PMID 1847521]. Recombinant enzyme has also been expressed in insect Sf9 cells using a baculovirus vector [PMID 7703232].
   enzyme: Transmembrane O-methyltransferase, encoded by TOMT
   enzyme: adrenaline O-methyltransferase, encoded by COMT; located in membrane; evidence: experimental, PMID 17880176. Note: Please see the summary for noradrenaline O-methyltransferase activity, below. The enzyme catalyzes the O-methylation and inactivation, of catecholamine neurotransmitters and catechol hormones. It also decreases the biological half-lives of neuroactive drugs, like L-DOPA, alpha-methyl DOPA and isoproterenol. Two alleles are responsible for a three to four-fold difference in enzymatic activity. Low enzyme activity alleles are associated with genetic susceptibility to alcoholism [MIM:103780]. The enzyme has soluble and membrane-bound isoforms. The soluble isoform is produced by alternative transcription initiation at a second promoter [PMID 8055944]. The subunit composition of human membrane-bound catechol O-methyltransferase has not been reported. The relative abundance of these two isoforms differs in different tissues. The highest activities are found in liver and kidney. It is also expressed in brain, placenta, lymphocytes and erthrocytes. The enzyme occurrs in animals, plants and microorganisms. The molecular mass was determined by SDS-PAGE using recombinant enzyme from a Hep G2 cDNA clone transiently expressed in human embryonic kidney 293 cells [PMID 1847521]. Recombinant enzyme has also been expressed in insect Sf9 cells using a baculovirus vector [PMID 7703232].
   follows step 1
8. metanephrine + H2O + oxygen => methylamine + hydrogen peroxide + 3-methoxy-4-hydroxyphenylglycolaldehyde (EC 1.4.3.4)
   enzyme: metanephrine deaminase, encoded by MAOB; evidence: experimental, PMID 3996536. Note: Eukaryotic mitochondrial monoamine oxidase (MAO) catalyze the oxidative deamination of primary and secondary aromatic amines to imines, with concomitant reduction of oxygen to hydrogen peroxide [PMID 15111100]. It is an outer membrane mitochondrial enzyme comprising of two isoforms, amine oxidase A and monoamine oxidase B, encoded by two different genes located on the X chromosome locus p11.2-11.4 [PMID 2744764]. The two genes comprise of 15 exons with similar exon-intron organization and share about 70% sequence identity at the amino acid level [PMID 2023912][PMID 3387449][PMID 4291912]. Dopamine, tyramine, and tryptamine are common substrates. MAO is a flavo-protein with FAD as a cofactor [PMID 7626622]. Monoamine oxidase B (MAO B) preferentially oxidizes the arylalkylamines phenylethylamine and benzylamine and is irreversibly inactivated by the inhibitors deprenyl and tranylcypromine [PMID 11753429][PMID 12913124]. Its main role may be the metabolism of exogenous amines to prevent their possible function as pseudo neurotransmitters [PMID 3387449]. The xenobiotic 1-methyl-4-phenyl-1,2,3,6-tetrahydropyridine (MPTP) is oxidized by MAO B in rodents to form a neurotoxin that can cause permanent Parkinsonian symptoms [PMID 6428396]. MAO B is widely expressed in both the CNS (serotonergic neurons and astrocytes) and periphery (platelets and lymphocytes). Low platelet MAO B activity was implicated in bipolar disorders, suicidal behavior and addiction [PMID 11956220]. Abnormal increase in MAO B activity in later life has been implicated in neurodegenerative diseases such as Parkinsons disease, Alzheimers disease and Huntingtons disease. MAO B expression can be induced by protein kinase C activation and MAPK signaling [PMID 11956220]. The native enzyme has been purified from bovine kidney mitochondria [PMID 4822497], rat and human liver mitochondria [PMID 851417] and human platelets [PMID 2297358]. The 1.7 Å resolution crystal structure of the human enzyme has been determined, revealing the enzyme to be dimeric with a C-terminal transmembrane helix from each monomer anchoring the protein to the membrane [PMID 15027868, 15111100, 11753429]. Recombinant human liver monoamine oxidase B has been expressed at high levels and characterized in Komagataella pastoris [PMID 11049757, 11812236].
   enzyme: metanephrine deaminase, encoded by MAOA; evidence: experimental, PMID 3996536. Note: Eukaryotic mitochondrial monoamine oxidase (MAO) catalyze the oxidative deamination of primary and secondary aromatic amines to imines, with concomitant reduction of oxygen to hydrogen peroxide [PMID 15111100]. It is an outer membrane mitochondrial enzyme comprising of two isoforms, amine oxidase A and monoamine oxidase B, encoded by two different genes located on the X chromosome locus p11.2-11.4 [PMID 2744764]. The two genes comprise of 15 exons with similar exon-intron organization and share about 70% sequence identity at the amino acid level [PMID 2023912][PMID 3387449][PMID 4291912]. Dopamine, tyramine, and tryptamine are common substrates. MAO is a flavo-protein with FAD as a cofactor [PMID 7626622]. While monoamine oxidase A (MAO A) catalyzes the oxidative deamination of biogenic and xenobiotic amines, it preferentially oxidizes biogenic amines such as (R)-noradrenaline, (R)-adrenaline and serotonin. It is irreversibly inactivated by clorgyline an acetylenic inhibitor [PMID 2023912]. Besides the CNS, the enzyme is expressed in heart, liver, stomach, duodenum, blood vessels and kidney. The recombinant enzyme from human liver has been expressed at high level and purified from Komagataella pastoris. The apparent molecular mass was determined by electrospray mass spectrometry [PMID 11812236]. It has also been expressed in Saccharomyces cerevisiae [PMID 2125217]. The crystal structure of the human enzyme was determined and found to be unique in its crystallization and hydrodynamic behavior in solution as a monomer [PMID 16129825]. The cofactor (prosthetic group) FAD is covalently attached [PMID 2125217], reviewed in [PMID 14697876]. Gastrointestinal MAO A metabolizes dietary amines like tyramine present in cheese and wine and prevents from entering the body. The use of some types of anti-depressants which inhibit MAO A give rise to the "cheese reaction", whereby unmetabolized tyramine enters the circulation and induces a significant release of noradrenaline from peripheral adrenergic neurons causing massive hypertension [PMID 16402116]. MAO A promoter-region polymorphism confers a higher risk for ADHD [PMID 12140786]. A point mutation in the eighth exon of the MAOA structural gene, changes a glutamine to a termination codon resulting in complete MAOA deficiency characterized by borderline mental retardation and abnormal behavior, called Brunner syndrome [PMID 8211186].

This is the pathway noradrenaline and adrenaline degradation (part 1 of 2)

Identifier: PWY-6342
Synonyms: norepinephrine and epinephrine degradation
Pathway class: Hormone, Neurotransmitter, and Signaling Molecule Degradation
Evidence: computational, experimental
References: PMID 13753073, 15317907, 16871444, 12649306

Summary:
General Background The catecholamines dopamine, (R)-noradrenaline (norepinephrine), and (R)-adrenaline (epinephrine) function as neurotransmitters and hormones. They have important physiological regulatory roles and are involved in the development of many diseases. Their biosynthesis from L-tyrosine is shown in pathway catecholamine biosynthesis. Overall, approximately half of the dopamine produced in the body is not converted to (R)-noradrenaline and is degraded to inactive metabolites (in [PMID 9360553]) (see pathway dopamine degradation). Although the degradation of endogenous catecholamines has been well studied, many inaccuracies based on early studies still remain in the literature. For example, (R)-noradrenaline degradation has been depicted as a series of reactions, including oxidative deamination, that form 3,4-dihydroxymandelate, followed by O-methylation to form vanillyl mandelate. However, updated pathways are shown in [PMID 15317907] and here. Catecholamines are biosynthesized in both neuronal and non-neuronal cells, including the central nervous system, sympathetic nerves, adrenal medulla, gastrointestinal tract, and kidneys. They have previously been considered to be metabolized after their release from cells. They are now believed to be largely metabolized in the cells in which they are biosynthesized. In addition, intracellular catecholamines stored in vesicles were believed to be released extracellularly only upon stimulation. It is now thought that vesicular catecholamines are in a dynamic equilibrium with the cytoplasm. Outward leakage from vesicles is countered by active transport back into vesicles by monoamine transporters. The small amount of catecholamines remaining in the cytoplasm are a major source of metabolites. Reviewed in [PMID 15317907]. The metabolism of the transient (and toxic) aldehyde intermediates of catecholamine metabolism 3,4-dihydroxyphenylglycolaldehyde (this pathway) and 3,4-dihydroxyphenylacetaldehyde (see pathway dopamine degradation) is dependent upon the presence (in (R)-noradrenaline and (R)-adrenaline) or absence (in dopamine) of the β-hydroxyl group. Its absence in dopamine and 3,4-dihydroxyphenylacetaldehyde favors oxidation by aldehyde dehydrogenase. Its presence in (R)-noradrenaline, (R)-adrenaline and 3,4-dihydroxyphenylglycolaldehyde favors reduction by aldehyde reductase, or aldose reductase. Thus, dopamine is preferentially converted to an acid metabolite, and (R)-noradrenaline and (R)-adrenaline are preferentially converted to an alcohol metabolite. Reviewed in [PMID 15317907]. About This Pathway The major route of vanillyl mandelate production from (R)-noradrenaline and (R)-adrenaline is currently believed to involve initial oxidative deamination to the unstable aldehyde intermediate 3,4-dihydroxyphenylglycolaldehyde and reduction to 3,4-dihydroxyphenylglycol by aldehyde reductase (alcohol dehydrogenase) [PMID 3466164] (or aldose reductase as stated in [PMID 15317907]). These reactions occur mainly in neuronal tissue, whereas the O-methylation of (R)-noradrenaline and 3,4-dihydroxyphenylglycol occurs in extraneuronal tissues. 3,4-dihydroxyphenylglycol is O-methylated to 3-methoxy-4-hydroxyphenylglycol and this alcohol is dehydrogenated to the unstable aldehyde intermediate 3-methoxy-4-hydroxyphenylglycolaldehyde which is then dehydrogenated to vanillyl mandelate, the major end product of (R)-noradrenaline and (R)-adrenaline degradation. Alcohol dehydrogenase and aldehyde dehydrogenase play the major role in vanillyl mandelate production in liver. vanillyl mandelate is excreted in urine. Reviewed in [PMID 15317907, 12649306]. An alternative route following the oxidative deamination of (R)-noradrenaline and (R)-adrenaline to 3,4-dihydroxyphenylacetaldehyde is its dehydrogenation to 3,4-dihydroxymandelate, which was believed for many years to be the main route. It is now considered by [PMID 15317907] to be quantitatively insignificant under normal conditions and 3,4-dihydroxyphenylglycol is the main product (see above). Consequently, the O-methylation of 3,4-dihydroxymandelate to vanillyl mandelate is no longer considered to be the main source of vanillyl mandelate. Reviewed in [PMID 15317907]. Two minor routes that contribute to vanillyl mandelate production are via the O-methylation of (R)-noradrenaline and (R)-adrenaline to normetanephrine and metanephrine, respectively. These compounds are oxidatively deaminated to the unstable aldehyde intermediate 3-methoxy-4-hydroxyphenylglycolaldehyde [PMID 3996536]. This compound may also be reduced to 3-methoxy-4-hydroxyphenylglycol in a minor reverse reaction. Reviewed in [PMID 15317907]. In addition to the above pathways, the sulfates of normetanephrine, metanephrine and 3-methoxy-4-hydroxyphenylglycol can be formed by monoamine-sulfating phenol sulfotransferase SULT1A3 (EC 2.8.2.1) in cells that contain this activity. Glucuronides of these compounds may also be formed and are either excreted in bile, or they may enter the circulation and be excreted in urine (reviewed in [PMID 12649306]) (not shown).
